Curated chemical-gene interactions, Comparative Toxicogenomics Database
Organism: Bos taurus

The compound results in decreased activity of protein:
- LPO (PMID 28594102)

Compound: protocatechuic acid (MeSH C009091)
